MNXR203665: reaction in the MetaNetX namespace

Reaction: a thiol + a carboxylate = a thioester + H2O
Not balanced or not checked.

The same reaction in each source database:
- Rhea 82919: a thioester + H2O = a thiol + a carboxylate + H(+)
